Selenocysteinyl-tRNA(Sec) biosynthesis in Borrelia recurrentis (strain A1)

Class: Aminoacyl-tRNA biosynthesis

Sub-pathway: L-seryl-tRNA(Sec) from L-serine and tRNA(Sec)
Step 1 of 1: Serine--tRNA ligase, gene serS (BRE_225), UniProt B5RR43, EC 6.1.1.11
  tRNA(Ser) + L-serine + ATP = L-seryl-tRNA(Ser) + AMP + diphosphate + H(+) [RHEA:12292]
  tRNA(Sec) + L-serine + ATP = L-seryl-tRNA(Sec) + AMP + diphosphate + H(+) [RHEA:42580]
  Location: Cytoplasm
  Evidence for the pathway: by sequence model
